Olfr1509 (MGI:MGI:3031343)
GO-CAM causal activity model. Organism: Mus musculus.

Annotated activities:
- Or4e2 acts causally upstream of or within sensory perception of smell [sequence alignment: PMID 14611657]
- Or4e2 acts causally upstream of or within G protein-coupled receptor signaling pathway [sequence alignment: PMID 14611657]
- Or4e2 has olfactory receptor activity [sequence alignment: PMID 14611657]
Other statements:
- Or4e2 (located in membrane) [sequence alignment: PMID 14611657]